VND7 regulon
Arabidopsis thaliana, ATRM (Arabidopsis Transcriptional Regulatory Map)

Regulator gene: AT1G71930, vascular related NAC-domain protein 7

Activated targets (8):
- MYB58 (AT1G16490), myb domain protein 58: PMID 19122102
- ANAC010 (AT1G28470), NAC domain containing protein 10: PMID 18952777
- KNAT7 (AT1G62990), homeobox knotted-like protein: PMID 18952777
- MYB63 (AT1G79180), myb domain protein 63: PMID 19122102
- IRX12 (AT2G38080), Laccase/Diphenol oxidase family protein: PMID 17329564
- MYB46 (AT5G12870), myb domain protein 46: PMID 18952777, 17890373
- IRX3 (AT5G17420), Cellulose synthase family protein: PMID 17329564
- AT5G56110, myb domain protein 103: PMID 18952777
